Ubiquinone biosynthesis in Salmonella dublin (strain CT_02021853)

Class: Cofactor biosynthesis

Member: 4-hydroxybenzoate octaprenyltransferase, gene ubiA (SeD_A4628), UniProt B5FQQ8, EC 2.5.1.39
  all-trans-octaprenyl diphosphate + 4-hydroxybenzoate = 4-hydroxy-3-(all-trans-octaprenyl)benzoate + diphosphate [RHEA:27782]
  Cofactors: Mg(2+)
  Location: Cell inner membrane; Multi-pass membrane protein
  Evidence for the pathway: by sequence model
Member: Chorismate pyruvate-lyase, gene ubiC (SeD_A4627), UniProt B5FQQ7, EC 4.1.3.40
  chorismate = 4-hydroxybenzoate + pyruvate [RHEA:16505]
  Location: Cytoplasm
  Evidence for the pathway: by sequence model
Member: Ubiquinone/menaquinone biosynthesis C-methyltransferase UbiE, gene ubiE (SeD_A4357), UniProt B5FNW6, EC 2.1.1.163, 2.1.1.201
  a 2-demethylmenaquinol + S-adenosyl-L-methionine = a menaquinol + S-adenosyl-L-homocysteine + H(+) [RHEA:42640]
  a 2-methoxy-6-(all-trans-polyprenyl)benzene-1,4-diol + S-adenosyl-L-methionine = a 5-methoxy-2-methyl-3-(all-trans-polyprenyl)benzene-1,4-diol + S-adenosyl-L-homocysteine + H(+) [RHEA:28286]
  Evidence for the pathway: by sequence model
Member: Ubiquinone biosynthesis O-methyltransferase, gene ubiG (SeD_A2620), UniProt B5FNR7, EC 2.1.1.222, 2.1.1.64
  a 3-demethylubiquinol + S-adenosyl-L-methionine = a ubiquinol + S-adenosyl-L-homocysteine + H(+) [RHEA:44380]
  a 3-(all-trans-polyprenyl)benzene-1,2-diol + S-adenosyl-L-methionine = a 2-methoxy-6-(all-trans-polyprenyl)phenol + S-adenosyl-L-homocysteine + H(+) [RHEA:31411]
  Evidence for the pathway: by sequence model
Regulator: Probable protein kinase UbiB, gene ubiB (SeD_A4359), UniProt B5FNW8, EC 2.7.-.-
  Location: Cell inner membrane; Multi-pass membrane protein
  Function: Is probably a protein kinase regulator of UbiI activity which is involved in aerobic coenzyme Q (ubiquinone) biosynthesis.
